A human disease entry

## Genes
- COL11A2 (collagen type XI alpha 2 chain)

## Pathways
- Cytoskeleton in muscle cells (hsa04820)

## Networks
- Cytoskeleton in muscle cells (nt06539)

This disease is Oto-spondylo-megaepiphyseal dysplasia.
KEGG disease H02079
Also called: OSMED; Weissenbacher-Zweymuller syndrome
Category: Congenital malformation

Otospondylomegaepiphyseal dysplasia (OSMED) is a very rare disorder due to mutations of type XI collagen. It could be either of autosomal dominant or recessive etiology. OSMED is characterized by typical facial features, short extremities, enlarged thick epiphyses and abnormalities in vertebral bodies, and non-progressive sensorineural hearing loss.

## Subgroups
- Autosomal dominant otospondylomegaepiphyseal dysplasia (OSMEDA)
- Autosomal recessive otospondylomegaepiphyseal dysplasia (OSMEDB)

## Classification
- Human diseases in ICD-11 classification > 20 Developmental anomalies > Multiple developmental anomalies or syndromes > LD24  Syndromes with skeletal anomalies as a major feature
- Pathway-based classification of diseases > Cellular processes > nt06539  Cytoskeleton in muscle cells

## Cross-references
- ICD-11: LD24.3
- MeSH: C535776 C536140
- OMIM: 184840 215150

## References
- Temtamy SA et al. Oto-spondylo-megaepiphyseal dysplasia (OSMED): clinical and radiological findings in sibs homozygous for premature stop codon mutation in the COL11A2 gene. Am J Med Genet A 140:1189-95 (2006) doi:10.1002/ajmg.a.31205
- Pihlajamaa T et al. Heterozygous glycine substitution in the COL11A2 gene in the original patient with the Weissenbacher-Zweymuller syndrome demonstrates its identity with heterozygous OSMED (nonocular Stickler syndrome). PMID:9805126 [OSMEDA]
- Harel T et al. COL11A2 mutation associated with autosomal recessive Weissenbacher-Zweymuller syndrome: molecular and clinical overlap with otospondylomegaepiphyseal dysplasia  (OSMED). Am J Med Genet A 132A:33-5 (2005) PMID:15558753 [OSMEDB]
